Equation: 1-diphospho-1D-myo-inositol 2,3,4,5,6-pentakisphosphate + ATP + H(+) = 1,5-bis(diphospho)-1D-myo-inositol 2,3,4,6-tetrakisphosphate + ADP
Participants:
- 1-diphospho-1D-myo-inositol 2,3,4,5,6-pentakisphosphate [1-diphospho-1D-myo-inositol 2,3,4,5,6-pentakisphosphate(13−)]: CHEBI:74946; formula C6H6O27P7, charge -13; SMILES O=P([O-])([O-])O[C@@H]1[C@@H](OP(=O)([O-])[O-])[C@@H](OP(=O)([O-])[O-])[C@@H](OP(=O)([O-])OP(=O)([O-])[O-])[C@H](OP(=O)([O-])[O-])[C@H]1OP(=O)([O-])[O-]
- ATP [ATP(4−)]: CHEBI:30616; formula C10H12N5O13P3, charge -4; SMILES Nc1ncnc2c1ncn2[C@@H]1O[C@H](COP(=O)([O-])OP(=O)([O-])OP(=O)([O-])[O-])[C@@H](O)[C@H]1O
- H(+) [hydron]: CHEBI:15378; formula H, charge 1; SMILES [H+]
- 1,5-bis(diphospho)-1D-myo-inositol 2,3,4,6-tetrakisphosphate [1,5-bis(diphospho)-1D-myo-inositol 2,3,4,6-tetrakisphosphate(13−)]: CHEBI:77983; formula C6H7O30P8, charge -13; SMILES O=P([O-])([O-])O[C@@H]1[C@@H](OP(=O)([O-])[O-])[C@H](OP(=O)([O-])OP(=O)([O-])[O-])[C@@H](OP(=O)([O-])[O-])[C@H](OP(=O)([O-])OP(=O)([O-])O)[C@@H]1OP(=O)([O-])[O-]
- ADP [ADP(3−)]: CHEBI:456216; formula C10H12N5O10P2, charge -3; SMILES Nc1ncnc2c1ncn2[C@@H]1O[C@H](COP(=O)([O-])OP(=O)([O-])[O-])[C@@H](O)[C@H]1O
Reaction SMILES (left to right): O=P([O-])([O-])O[C@@H]1[C@@H](OP(=O)([O-])[O-])[C@@H](OP(=O)([O-])[O-])[C@@H](OP(=O)([O-])OP(=O)([O-])[O-])[C@H](OP(=O)([O-])[O-])[C@H]1OP(=O)([O-])[O-].NC1=NC=NC2=C1N=CN2[C@@H]1O[C@H](COP(=O)([O-])OP(=O)([O-])OP(=O)([O-])[O-])[C@@H](O)[C@H]1O.[H+]>>O=P([O-])([O-])O[C@@H]1[C@@H](OP(=O)([O-])[O-])[C@H](OP(=O)([O-])OP(=O)([O-])[O-])[C@@H](OP(=O)([O-])[O-])[C@H](OP(=O)([O-])OP(=O)([O-])O)[C@@H]1OP(=O)([O-])[O-].NC1=NC=NC2=C1N=CN2[C@@H]1O[C@H](COP(=O)([O-])OP(=O)([O-])[O-])[C@@H](O)[C@H]1O
Status: approved, chemically balanced.

Enzymes curated in Swiss-Prot (4 proteins, 4 organisms):
- Mus musculus (Mouse): Ip6k1 (Q6PD10; experimental; PMID:10574768)
- Homo sapiens (Human): IP6K1 (Q92551; by similarity)
- Rattus norvegicus (Rat): Ip6k1 (Q9ESM0; by similarity)
- Saccharomyces cerevisiae (strain ATCC 204508 / S288c) (Baker's yeast): KCS1 (Q12494)

Literature: PMID:9359429, PMID:10574768, PMID:17702752, PMID:22119861, PMID:17690096, PMID:17412958, PMID:10567691

Enzyme classification: EC 2.7.4.21, inositol-hexakisphosphate 5-kinase
Cross-references: Reactome R-HSA-1855157.4; Reactome R-HSA-1855194.3; MetaCyc RXN-10974; KEGG R10548
Rhea entry RHEA:37467.
